Compound: Arnicolide A
KEGG compound C09299
Also called: Dihydrohelenalin acatate

Properties
Formula: C17H22O5
Exact mass: 306.1467
Mol weight: 306.35

Classification
Phytochemical compounds > Terpenoids > Sesquiterpenoids (C15) > Pseudoguaianolide

Cross-references
CAS: 36505-53-0
PubChem: 11490
KNApSAcK: C00003217
NIKKAJI: J17.938H
